EC 2.7.9.4: alpha-glucan, water dikinase (BRENDA) (part 2 of 4)

Protein in Solanum tuberosum: studied in [Ritte 2000a, Ritte 2000b, Ritte 2002, Ritte 2003, Mikkelsen 2005a, Mikkelsen 2005b, Hejazi 2009, Orzechowski 2013, Hejazi 2012]; R1 (Q9AWA5) [Mikkelsen 2004, Mikkelsen 2006, Glaring 2011, Mahlow 2016, Malinova 2018, Adegbaju 2020]; recombinant enzyme [Fettke 2006]; cv. Daniella background, wild-type and GWD-suppressed lines H926-28.4 and H924-14.3 [Kozlov 2007]; R1 (Q9AWA5) (grown in field trials at Lincoln, Canterbury, New Zealand, during two consecutive seasons, 2011 and 2012, tubers are planted in October and harvested in March) [Carpenter 2015]; R1 (B2M0R3) (Indian potato cultivar, Kufri Chipsona-1) [Bansal 2013]
Reaction and mechanism in Solanum tuberosum: ATP + alpha-glucan + H2O = AMP + phospho-alpha-glucan + phosphate (ping-pong reaction mechanism) [Ritte 2002]
Natural substrates and products in Solanum tuberosum: enzyme involved in phosphorylation and/or degradation of starch [Ritte 2000a, Ritte 2000b]; starch degradation is accompanied by modifications at the granule surface affecting the binding of R1 [Ritte 2000b]; ATP + alpha-glucan + H2O -> AMP + phospho-alpha-glucan + phosphate [Ritte 2002]; amylopectin + ATP + H2O -> AMP + phospho-amylopectin + phosphate [Mikkelsen 2005a]; ATP + alpha-glucan + H2O -> AMP + phospho-alpha-glucan + phosphate (dikinases use ATP as a dual phosphate donor and transfer the beta- and gamma-phosphate groups to two distinct acceptor molecules, a glucan and water. A conserved histidine residue within this domain is capable of accepting the beta-phosphate group of ATP following nucleotide binding and hydrolysis) [Mahlow 2016]; ATP + alpha-glucan + H2O -> AMP + phospho-alpha-glucan + phosphate (levels of starch phosphorylation at the C6 and C3 positions of the glucosyl residues are determined by mass spectrometry of hydrolyzed starch from tubers) [Carpenter 2015]
Substrates and products in Solanum tuberosum: starch degradation [Ritte 2000a, Ritte 2000b]; enzyme binds reversibly to starch granules, depending upon the metabolic state of the leaf cells, properties of the starch granule surface change and these alterations are involved in the reversible binding of R1 [Ritte 2000b]; ATP + alpha-glucan + H2O -> AMP + phospho-alpha-glucan + phosphate (enzyme catalyzes the phophorylation of both C-6 and C-3 position of the glucose residues) [Ritte 2002]; ATP + amylopectin + H2O -> AMP + phospho-amylopectin + phosphate [Ritte 2002]; ATP + elongated glucogen + H2O -> AMP + elongated phosphoglucogen + phosphate [Ritte 2002]; ATP + postelongated glycogen + H2O -> AMP + postelongated phospho-glycogen + phosphate [Ritte 2002]; autocatalytic phosphorylation with beta not with gamma-phosphate [Ritte 2002]; amylopectin + ATP + H2O -> AMP + phospho-amylopectin + phosphate [Mikkelsen 2004]; ATP + amylose 18 + H2O -> AMP + phosphorylated amylose 18 + phosphate (product: very poor substrate) [Mikkelsen 2006]; ATP + amylose 24 + H2O -> AMP + phosphorylated amylose 24 + phosphate (product: very poor substrate) [Mikkelsen 2006]; ATP + amylose 53 + H2O -> AMP + phosphorylated amylose 53 + phosphate [Mikkelsen 2006]; ATP + amylose 85 + H2O -> AMP + phosphorylated amylose 85 + phosphate [Mikkelsen 2006]; ATP + granular potato starch + H2O -> AMP + phosphorylated granular potato starch + phosphate [Mikkelsen 2006]; ATP + potato amylopektin + H2O -> AMP + phosphorylated potato amylopektin + phosphate [Mikkelsen 2006]; ATP + potato amylose + H2O -> AMP + phosphorylated potato amylose + phosphate [Mikkelsen 2006]; ATP + alpha-glucan + H2O -> AMP + phospho-alpha-glucan + phosphate [Kozlov 2007]; suppression of GWD affects starch structure: reduction in glucose-6-phosphate content (2.3 nmol/mg starch compared to 14.1 nmol/mg), slight increase in amylose content (36% compared to 31%) along with decrease in diffraction maximum (Imax: 2.5, due to decrease in molecular density of crystalline lamellae through accumulation of amylose tie-chains in crystalline lamellae or of transversely oriented amylose chains in amorphous lamellae), higher ordered starch structures and elongated double helical chain compared to wild-type plant, increased melting temperature, disordered ends of double helix being excluded from crystal, but no destabilization of molecular packing of amylopectin A-chains and change in size of crystalline lamellae [Kozlov 2007]; ATP + maltodextrin + H2O -> ? (crystallized maltodextrins, A- and B-type allomorphs) [Hejazi 2009]
Substrates and products in Solanum tuberosum: ATP + starch + H2O -> AMP + phosphorylated starch + phosphate [Orzechowski 2013, Glaring 2011, Adegbaju 2020]; ATP + 6-O-alpha-maltosyl-beta-cyclodextrin + H2O -> AMP + phospho-6-O-alpha-maltosyl-beta-cyclodextrin + phosphate [Glaring 2011]; ATP + alpha-cyclodextrin + H2O -> AMP + phospho-alpha-cyclodextrin + phosphate [Glaring 2011]; ATP + beta-cyclodextrin + H2O -> AMP + phospho-beta-cyclodextrin + phosphate [Glaring 2011]; ATP + crystalline maltodextrin + H2O -> AMP + phosphorylated crystalline maltodextrin + phosphate [Hejazi 2012]; ATP + alpha-glucan + H2O -> AMP + phospho-alpha-glucan + phosphate (the starch-binding R1 protein from potato catalyzes the glucan phosphorylation in a dikinase reaction type. Dikinases use ATP as a dual phosphate donor and transfer the beta- and gamma-phosphate groups to two distinct acceptor molecules, a glucan and water. A conserved histidine residue within this domain is capable of accepting the beta-phosphate group of ATP following nucleotide binding and hydrolysis) [Mahlow 2016]; no phosphorylation of the hydroxyl group at the C2 position [Mahlow 2016]; ATP + alpha-glucan + H2O -> AMP + phospho-alpha-glucan + phosphate (GWD phosphorylates the hydroxyl group at carbon atoms 6 and 3, the gamma-phosphate group of ATP is transferred to water and the beta-phosphate group to an autocatalytical histidine residue via a phosphoramidate bond) [Carpenter 2015]
Cofactors in Solanum tuberosum: ATP [Hejazi 2009, Mahlow 2016]
Metals and ions in Solanum tuberosum: Mg2+ (essential for activity) [Ritte 2002]; Mg2+ (required) [Mahlow 2016]
Activators (+) in Solanum tuberosum: thioredoxin (starch granule-bound enzyme, isolated from dark-adapted plants exists in the inactive, oxidized form, which is capable of reactivation upon treatment with reduced thioredoxin) [Mikkelsen 2005b]
Inhibitors (-) in Solanum tuberosum: soluble maltodextrin [Hejazi 2009]; EARLY STARVATION1 (i.e. ESV1, a 50000 Da starch-binding protein. Decreases action of glucan, water dikinase. ESV1 does not affect the autophosphorylation of glucan, water dikinase) [Malinova 2018]
KM in Solanum tuberosum: 0.00023 mM for ATP [Ritte 2002]
kcat in Solanum tuberosum: 0.015 s-1 for granular potato starch (30°C) [Mikkelsen 2006]
Specific activity in Solanum tuberosum: 0.07 µmol/min/mg (30°C, wild-type, substrate potato amylose) [Mikkelsen 2006]; 0.14 µmol/min/mg (30°C, fragment N11, substrate potato amylose) [Mikkelsen 2006]; 0.2 µmol/min/mg (30°C, wild-type, substrate amylose 53) [Mikkelsen 2006]; 0.41 µmol/min/mg (30°C, wild-type, substrate amylose 85) [Mikkelsen 2006]; 1.01 µmol/min/mg (30°C, fragment N11, substrate amylose 53) [Mikkelsen 2006]; 1.18 µmol/min/mg (30°C, fragment N11, substrate amylose 85) [Mikkelsen 2006]; 3.26 µmol/min/mg (30°C, wild-type, substrate potato amylopektin) [Mikkelsen 2006]; 5.8 µmol/min/mg (30°C, wild-type, substrate granular potato starch) [Mikkelsen 2006]; 6.19 µmol/min/mg (30°C, fragment N11, substrate potato amylopektin) [Mikkelsen 2006]
Function in Solanum tuberosum: metabolism (GWD1 phosphorylates highly ordered, insoluble starch, and glucan phosphorylation at the C-6 position results in a transition state of the phosphoglucans,´which is less ordered but still insoluble. This specific state of the starch granule is an appropriate substrate for phosphoglucan, water dikinase GWD3 catalysis (C-3 phosphorylation) after which the phosphoglucan finally becomes soluble) [Orzechowski 2013]; malfunction (melting enthalpy and crystallinity of purified starches are higher if GWD-mediated starch phosphorylation is suppressed. R1 reduction results in a starch excess phenotype in leaves, e.g., the accumulation of high amounts of starch at the end of a normal dark phase because of the decreased rates of leaf starch degradation. In addition, the lowered expression of R1 in these plants is accompanied by a reduction in cold-induced sweeting in tubers. Transgenic potato plants with reduced StGWD expression, show impeded starch degradation and an overall reduction in starch phosphate content. In transgenic potato lines with reduced expression of StGWD, small alteration in storage starch metabolism is reported) [Mahlow 2016]; physiological function (the starch-related dikinase utilizes ATP as dual phosphate donor transferring the terminal gamma-phosphate group to water selectively to C6 position of a glucosyl residue within amylopectin. The action of the dikinase is restricted to the granule surface and glucan chains exposed at the surface account only for a minor proportion of the entire granule. Glucan chains that are phosphorylated by the dikinase remain covalently linked to the insoluble starch particle. In potato tuber starch, about 1% of the glucosyl residues are phosphorylated, respectively) [Mahlow 2016]; metabolism (starch phosphorylation in potato tubers is influenced by allelic variation in the genes encoding glucan water dikinase, starch branching enzymes I and II, and starch synthase III. Starch phosphorylation is a complex trait, usage of association mapping approach to discover genetic markers associated with the degree of starch phosphorylation) [Carpenter 2015]; potato lines GWD phenotype-genotype relationship, ooverview [Carpenter 2015]; physiological function (enzyme GWD catalyzes starch phosphorylation both in leaves and different plant storage organs) [Bansal 2013]; metabolism (the enzyme is involved in starch phosphorylation, a key step in starch degradation) [Malinova 2018]; evolution (significant diversity in the evolution of alpha-glucan, water dikinase enzymes across plant species may be evolutionarily advantageous according to the varying needs for phosphorylated stored starch between plants and environments. Computational approaches to compare the enzyme sequences of 48 plant species provide an insight into the evolutionary variation in catalytic activity of alpha-glucan, water dikinase among plants. Deleterious mutations are identified for some plants at various positions of the five aromatic amino acids, which are highly conserved in tandems of CBM45 and vital for binding of the enzymes to starch. These mutations may be responsible for altered carbohydrate binding activity of alpha-glucan, water dikinase in plants, thereby affecting phosphorylation of transit and stored starch) [Adegbaju 2020]
Function in Solanum tuberosum: metabolism (the enzyme catalyzes starch phosphorylation, an integral step in transitory starch degradation) [Adegbaju 2020]
Expression in Solanum tuberosum: up-regulated (isoform GWD1 expression reaches its maximum after 10 h of illumination, The lowest expression of isoform GWD1 occurs 4 h after turning the light on, and it is approximately 7times lower than the expression measured 6 h late) [Orzechowski 2013]
Localisation in Solanum tuberosum: amyloplast starch grain (from tuber) [Ritte 2000a]; soluble [Ritte 2000b]; soluble (soluble enzyme form is in its fully reduced state) [Mikkelsen 2005b]; starch grain (starch granule-bound enzyme, isolated from dark-adapted plants exists in the inactive, oxidized form, which is capable of reactivation upon treatment with reduced thioredoxin) [Mikkelsen 2005b]; chloroplast [Fettke 2006, Mahlow 2016]; plastid [Hejazi 2009, Hejazi 2012]; amyloplast [Mahlow 2016]; starch granule (nonamylolytic, starch granule-associated protein in potato. Phosphorylated glucans are more abundant at the granule surface of potato leaf starch during the beginning of starch mobilization) [Mahlow 2016]; starch granule [Bansal 2013]
Source tissue in Solanum tuberosum: leaf (predominantly located at the surface of the particle of starch granule) [Ritte 2000a]; tuber (mainly in a soluble state) [Ritte 2000a]; leaf (enzyme is isolated from illuminated or darkened leaves, in a granule-bound and a soluble state, but in darkened leaves at least 80% of total R1 was recovered in the soluble state) [Ritte 2000b]; tuber [Ritte 2000b, Mikkelsen 2005a, Mikkelsen 2005b, Orzechowski 2013, Mahlow 2016, Carpenter 2015]; leaf [Ritte 2003, Orzechowski 2013, Mahlow 2016, Carpenter 2015]; leaf (starch granule-bound enzyme, isolated from dark-adapted plants exists in the inactive, oxidized form, which is capable of reactivation upon treatment with reduced thioredoxin) [Mikkelsen 2005b]; no enzyme transcript in leaves [Bansal 2013]; tuber (tuber-specific isozyme) [Bansal 2013]
Post-translational modification in Solanum tuberosum: phosphoprotein (autophosphorylation of wild-type enzyme, no histidine autophosphorylation of mutant enzyme H992A) [Mikkelsen 2004]; phosphoprotein (large structural changes on autophosphorylation, indicating that the enzyme employs a swivelling-domain mechanism for enzymatic phosphotransfer) [Mikkelsen 2005a]; phosphoprotein (the protein possesses two vicinal phosphorylation sites, both of which are transiently phosphorylated) [Hejazi 2012]; phosphoprotein [Malinova 2018]
Variants in Solanum tuberosum: H992A (mutant enzyme backgroun level of activity, no autophosphorylation) [Mikkelsen 2004]; recombinant production of enzyme fragments SBD and N11 corresponding to the fragments resulting from limited proteolysis of enzyme by trypsin. Fragment N11 shows starch phosphorylating activity and a specific activity 2fold higher than that of wild-type and a doubling of Km value for potato starch substrate. N11 exhibits a higher preference for phosphorylating shorter chains compared to wild-type. Using amylose as substrate, N11 shows 5fold higher specific activity [Mikkelsen 2006]; W117A (mutation in tandem repeat sequence SBD-1, mutant shows extremely weak glucan binding) [Mikkelsen 2006]; W62A (mutation in tandem repeat sequence SBD-1, mutant shows extremely weak glucan binding) [Mikkelsen 2006]; generation of antisense transgenic lines which reveal more but smaller tubers [Mahlow 2016]
Subunits in Solanum tuberosum: dimer [Mikkelsen 2004]; monomer (152000, multi-angle laser light scattering) [Fettke 2006]; x * 155000, SDS-PAGE [Bansal 2013]
Molecular weight in Solanum tuberosum: 160000 Da [Ritte 2000a, Orzechowski 2013]; 160000 Da (SDS-PAGE) [Ritte 2000b]; 330000 Da (gel filtration) [Mikkelsen 2004]; 152000 Da (multi-angle laser light scattering after gel-filtration) [Fettke 2006]; 155000 Da (x * 155000, SDS-PAGE) [Bansal 2013]; 163261 Da (calculated from sequence) [Adegbaju 2020]
pH optimum in Solanum tuberosum: 7 [Ritte 2002, Mikkelsen 2004]; 7.5 (activity assay) [Hejazi 2009]
Temperature optimum in Solanum tuberosum: 35 °C [Mikkelsen 2004]; 30 °C (activity assay) [Hejazi 2009]
Temperature range in Solanum tuberosum: 20-40 °C (20°C: about 75% of maximal activity, 40°C: about 85% of maximal activity) [Mikkelsen 2004]
Thermal stability in Solanum tuberosum: 45 °C (5 min, about 15% loss of activity) [Mikkelsen 2004]; 50 °C (5 min, about 40% loss of activity) [Mikkelsen 2004]; 55 °C (5 min, complete loss of activity) [Mikkelsen 2004]
Cloning in Solanum tuberosum: expressed in Escherichia coli [Ritte 2000b, Ritte 2002, Ritte 2003]; expression in Escherichia coli [Mikkelsen 2004]; expressed in Escherichia coli BL21 cells and in Nicotiana tabacum leaf mesophyll cells [Glaring 2011]; expressed in Escherichia coli BL21(DE3) cells [Hejazi 2012]; gene GWD, genotyping included determination of allele dosage of 193 potato lines by amplicon sequencing and microsatellite analysis, overview [Carpenter 2015]; gene R1 or GWD, DNA and amino acid sequence determination and analysis by reverse transcription PCR approach using tuber RNA, detailed sequence comparison and phylogenetic analysis, semi-quantitative RT-PCR gene expression analysis [Bansal 2013]
Purification in Solanum tuberosum: recombinant enzyme, partially [Ritte 2000b]; recombinant enzyme, homogenous [Ritte 2002]; wild-type and mutant enzyme H992A [Mikkelsen 2004]; HisTrap column chromatography and Mono Q column chromatography [Glaring 2011]; Ni-nitrilotriacetic acid column chromatography, and gel filtration [Hejazi 2012]
Names used in Solanum tuberosum: GWD [Mikkelsen 2005b, Kozlov 2007, Hejazi 2009, Glaring 2011, Hejazi 2012, Mahlow 2016, Carpenter 2015, Bansal 2013, Malinova 2018, Adegbaju 2020]; glucan water dikinase [Kozlov 2007, Hejazi 2012, Carpenter 2015]; glucan, water dikinase [Hejazi 2009]; GWD1 [Orzechowski 2013, Mahlow 2016]; CBM45-2A (domain) [Glaring 2011]; alpha-glucan water dikinase 1 [Mahlow 2016]; R1 [Mahlow 2016, Bansal 2013]; R1 protein [Bansal 2013]; starch-granule-bound R1 protein [Bansal 2013]; alpha-glucan water dikinase [Adegbaju 2020]

Protein in Solanum lycopersicum: GWD (B5B3R3) (wild-type or legwd::Ds mutant plants with different genetic backgrounds: cv. Micro-Tom, cv. Ailsa Craig, cv. M82, cv. VF36) [Nashilevitz 2009]; GWD (B5B3R3) [Adegbaju 2020]
Natural substrates and products in Solanum lycopersicum: ATP + alpha-glucan + H2O -> AMP + phospho-alpha-glucan + phosphate (activity required for pollen tube germination) [Nashilevitz 2009]; ATP + alpha-glucan + H2O -> AMP + phospho-alpha-glucan + phosphate (activity required for pollen tube germination in male tomato plants the impairment of which is linked to starch accumulation and reduction in level of soluble sugars) [Nashilevitz 2009]
Substrates and products in Solanum lycopersicum: ATP + alpha-glucan + H2O -> AMP + phospho-alpha-glucan + phosphate (4.5fold accumulation of starch and 1.8fold reduction in level of soluble sugars in absence of functional GWD) [Nashilevitz 2009]; ATP + alpha-glucan + H2O -> AMP + phospho-alpha-glucan + phosphate (rescue of pollen germination in GWD-deficient mutant tomato plant) [Nashilevitz 2009]; ATP + starch + H2O -> AMP + phosphorylated starch + phosphate [Adegbaju 2020]
Function in Solanum lycopersicum: evolution (significant diversity in the evolution of alpha-glucan, water dikinase enzymes across plant species may be evolutionarily advantageous according to the varying needs for phosphorylated stored starch between plants and environments. Computational approaches to compare the enzyme sequences of 48 plant species provide an insight into the evolutionary variation in catalytic activity of alpha-glucan, water dikinase among plants. Deleterious mutations are identified for some plants at various positions of the five aromatic amino acids, which are highly conserved in tandems of CBM45 and vital for binding of the enzymes to starch. These mutations may be responsible for altered carbohydrate binding activity of alpha-glucan, water dikinase in plants, thereby affecting phosphorylation of transit and stored starch) [Adegbaju 2020]; metabolism (the enzyme catalyzes starch phosphorylation, an integral step in transitory starch degradation) [Adegbaju 2020]
Localisation in Solanum lycopersicum: plastid [Nashilevitz 2009]
Source tissue in Solanum lycopersicum: leaf [Nashilevitz 2009]; pollen (in vitro germination at 25°C for 8 h (to 50% impaired in absence of functional GWD, starch accumulation and reduction in level of soluble sugars)) [Nashilevitz 2009]
Molecular weight in Solanum lycopersicum: 163791 Da (calculated from sequence) [Adegbaju 2020]
Cloning in Solanum lycopersicum: amplified from young leave cDNA for sequencing [Nashilevitz 2009]; from pBluescript-GWD via pAA100-35S and pBinPlus to construct pLAT52::StGWD for expression in Micro-Tom tomato plants under control of a late pollen-specific promoter following Agrobacterium-mediated transformation [Nashilevitz 2009]
Names used in Solanum lycopersicum: alpha-glucan, water dikinase [Nashilevitz 2009]; alpha-glucan, water dikinase (formerly termed R1) [Nashilevitz 2009]; GWD (encoded by StGWD gene, locus Y09533) [Nashilevitz 2009]; GWD (encoded by tomato LeGWD gene) [Nashilevitz 2009]; LeGWD [Nashilevitz 2009]; alpha-glucan water dikinase [Adegbaju 2020]; GWD [Adegbaju 2020]

Protein in Triticum aestivum: D7PCT9 [Ral 2012]; studied in [Bowerman 2016, Adegbaju 2020]
Natural substrates and products in Triticum aestivum: ATP + alpha-glucan + H2O -> AMP + phospho-alpha-glucan + phosphate (GWD phosphorylates the hydroxyl group at carbon atoms 6 and 3) [Bowerman 2016]
Substrates and products in Triticum aestivum: ATP + starch + H2O -> AMP + phosphorylated starch + phosphate (the enzyme is active in the wheat endosperm and contributes to the phosphorylation of wheat starch at the C-6 position) [Ral 2012]; ATP + starch + H2O -> AMP + phosphorylated starch + phosphate [Adegbaju 2020]
Cofactors in Triticum aestivum: ATP [Bowerman 2016]
Metals and ions in Triticum aestivum: Mg2+ (required) [Bowerman 2016]
Function in Triticum aestivum: malfunction (in glasshouse pot trials, enzyme down-regulation leads to a 29% increase in grain yield while in glasshouse tub trials simulating field row spacing and canopy development, enzyme down-regulation results in a grain yield increase of 26%. Decreased activity of the enzyme is correlated with an increase in alpha-amylase activity) [Ral 2012]; metabolism (primary enzyme required for starch phosphorylation) [Ral 2012]; malfunction (downregulation of the enzyme causes phenotypic alteration in grain and growth. Coleoptile length is increased in these transgenic lines independently of grain size increases. The GWD-depleted wheat lines exhibit unexpected increases in grain size, early vigour and plant biomass. No changes in starch degradation rates during germination are identified, or any major alteration in soluble sugar levels that may explain the coleoptile growth modification. There is no evidence that the increased growth of coleoptiles in these lines is connected to starch conformation or degradation or soluble sugar content. Phenotype, overview) [Bowerman 2016]; metabolism (Glucan, water dikinase (GWD; EC 2.7.9.4) and its sister enzyme phosphoglucan, water dikinase (PWD; EC 2.7.9.5), are responsible for the phosphorylation of starch during synthesis. These dikinases phosphorylate C6 and C3 residues of alpha-D-glucan chains, respectively, with PWD activity dependent on that of GWD) [Bowerman 2016]; physiological function (glucan, water dikinase is the primary enzyme responsible for addition of phosphate groups to starch, in a grain-specific manner) [Bowerman 2016]; evolution (significant diversity in the evolution of alpha-glucan, water dikinase enzymes across plant species may be evolutionarily advantageous according to the varying needs for phosphorylated stored starch between plants and environments. Computational approaches to compare the enzyme sequences of 48 plant species provide an insight into the evolutionary variation in catalytic activity of alpha-glucan, water dikinase among plants. Deleterious mutations are identified for some plants at various positions of the five aromatic amino acids, which are highly conserved in tandems of CBM45 and vital for binding of the enzymes to starch. These mutations may be responsible for altered carbohydrate binding activity of alpha-glucan, water dikinase in plants, thereby affecting phosphorylation of transit and stored starch) [Adegbaju 2020]; metabolism (the enzyme catalyzes starch phosphorylation, an integral step in transitory starch degradation) [Adegbaju 2020]
Source tissue in Triticum aestivum: endosperm [Ral 2012]
Variants in Triticum aestivum: production of transgenic Triticum aestivum lines using RNAi targeted to the endosperm only resulting in reduction in both GWD protein abundance and starch phosphate content [Bowerman 2016]
Molecular weight in Triticum aestivum: 154082 Da (calculated from sequence) [Adegbaju 2020]
Names used in Triticum aestivum: glucan, water-dikinase [Ral 2012]; GWD [Ral 2012, Bowerman 2016, Adegbaju 2020]; glucan, water dikinase [Bowerman 2016]; alpha-glucan water dikinase [Adegbaju 2020]

Protein in Spirodela polyrhiza: studied in [Reimann 2002, Reimann 2004]; Araceae [Appenroth 2008]
Natural substrates and products in Spirodela polyrhiza: enzyme involved in phosphorylation and/or degradation of starch [Reimann 2002]; ATP + alpha-glucan + H2O -> AMP + phospho-alpha-glucan + phosphate (light-induced GWD phosphorylation and subsequent starch breakdown only in presence of sufficient amount of nitrogen to ensure utilisation of released carbohydrate) [Appenroth 2008]
Substrates and products in Spirodela polyrhiza: starch degradation [Reimann 2002]; enzyme binds to starch granules [Reimann 2002]; starch + ATP + H2O -> AMP + phospho-starch + phosphate (starch phosphorylation upon irradiation of dormant turions (1-2 days, 25°C) dependent on presence of nitrate (8 mM KNO3 and 1 mM Ca(NO3)2) or 10 mM NH4Cl (as nitrogen source) in nutrient medium) [Appenroth 2008]
Localisation in Spirodela polyrhiza: soluble [Reimann 2002]
Source tissue in Spirodela polyrhiza: sprout (70% of the total R1 protein found in the soluble fraction, strong increase of soluble enzyme activity during continuous red light) [Reimann 2002]; turion [Reimann 2004, Appenroth 2008]
Post-translational modification in Spirodela polyrhiza: phosphoprotein (light induces phosphorylation of glucan water dikinase, autophosphorylation precedes the initiation of starch degradation under physiological conditions) [Reimann 2004]; phosphoprotein (autophosphorylation upon irradiation with continuous red light leads dependent on presence of nitrate) [Appenroth 2008]
Molecular weight in Spirodela polyrhiza: 160000 Da (SDS-PAGE) [Reimann 2002]; 154000 Da (starch-associated, phosphorylated and non-phosphorylated GWD, SDS-PAGE) [Appenroth 2008]
pI in Spirodela polyrhiza: 4 (phosphorylated GWD) [Appenroth 2008]; 5.5 (non-phosphorylated GWD) [Appenroth 2008]
Purification in Spirodela polyrhiza: extracted from starch granules with SDS, washed with methanol and chloroform and identified by 2D-SDS-PAGE and immunodetection [Appenroth 2008]
Names used in Spirodela polyrhiza: glucan water dikinase [Reimann 2004]; GWD [Reimann 2004, Appenroth 2008]; glucan, water dikinase (starch-associated) [Appenroth 2008]

References:
[Ritte 2000a] Ritte, G.; Eckermann, N.; Haebel, S.; Lorberth, R.; Steup, M. Compartmentation of the starch-related R1 protein in higher plants (2000), Starch Staerke, 52, 179-185.
[Ritte 2000b] Ritte, G.; Lorberth, R.; Steup, M. Reversible binding of the starch-related R1 protein to the surface of transitory starch granules (2000), Plant J., 21, 387-391.
[Reimann 2002] Reimann, R.; Ritte, G.; Steup, M.; Appenroth, K.J. Association of alpha-amylase and the R1 protein with starch granules precedes the initiation of net starch degradation in turions of Spirodela polyrhiza (2002), Physiol. Plant., 114, 2-12.
[Ritte 2002] Ritte, G.; Lloyd, J.R.; Eckermann, N.; Rottmann, A.; Kossmann, J.; Steup, M. The starch-related R1 protein is an alpha-glucan, water dikinase (2002), Proc. Natl. Acad. Sci. USA, 99, 7166-7171.
[Ritte 2003] Ritte, G.; Steup, M.; Kossmann, J.; Lloyd James, R. Determination of the starch-phosphorylating enzyme activity in plant extracts (2003), Planta, 216, 798-801.
[Mikkelsen 2004] Mikkelsen, R.; Baunsgaard, L.; Blennow, A. Functional characterization of alpha-glucan,water dikinase, the starch phosphorylating enzyme (2004), Biochem. J., 377, 525-532.
[Mikkelsen 2005a] Mikkelsen, R.; Blennow, A. Functional domain organization of the potato alpha-glucan, water dikinase (GWD): evidence for separate site catalysis as revealed by limited proteolysis and deletion mutants (2005), Biochem. J., 385, 355-361.
[Reimann 2004] Reimann, R.; Hippler, M.; Machelett, B.; Appenroth, K.J. Light induces phosphorylation of glucan water dikinase, which precedes starch degradation in turions of the duckweed Spirodela polyrhiza (2004), Plant Physiol., 135, 121-128.
[Mikkelsen 2005b] Mikkelsen, R.; Mutenda, K.E.; Mant, A.; Schurmann, P.; Blennow, A. alpha-Glucan, water dikinase (GWD): a plastidic enzyme with redox-regulated and coordinated catalytic activity and binding affinity (2005), Proc. Natl. Acad. Sci. USA, 102, 1785-1790.
[Mikkelsen 2006] Mikkelsen, R.; Suszkiewicz, K.; Blennow, A. A novel type carbohydrate-binding module identified in alpha-glucan, water dikinases is specific for regulated plastidial starch metabolism (2006), Biochemistry, 45, 4674-4682.
[Fettke 2006] Fettke, J.; Eckermann, N.; Koetting, O.; Ritte, G.; Steup, M. Novel starch-related enzymes and carbohydrates (2006), Cell. Mol. Biol., 52, OL883-OL904.
[Kozlov 2007] Kozlov, S.S.; Blennow, A.; Krivandin, A.V.; Yuryev, V.P. Structural and thermodynamic properties of starches extracted from GBSS and GWD suppressed potato lines (2007), Int. J. Biol. Macromol., 40, 449-460.
[Appenroth 2008] Appenroth, K.J.; Ziegler, P. Light-induced degradation of storage starch in turions of Spirodela polyrhiza depends on nitrate (2008), Plant Cell Environ., 31, 1460-1469.
[Nashilevitz 2009] Nashilevitz, S.; Melamed-Bessudo, C.; Aharoni, A.; Kossmann, J.; Wolf, S.; Levy, A.A. The legwd mutant uncovers the role of starch phosphorylation in pollen development and germination in tomato (2009), Plant J., 57, 1-13.
[Hejazi 2009] Hejazi, M.; Fettke, J.; Paris, O.; Steup, M. The two plastidial starch-related dikinases sequentially phosphorylate glucosyl residues at the surface of both the A- and B-type allomorphs of crystallized maltodextrins but the mode of action differs (2009), Plant Physiol., 150, 962-976.
[Orzechowski 2013] Orzechowski, S.; Grabowska, A.; Sitnicka, D.; Siminska, J.; Felus, M.; Dudkiewicz, M.; Fudali, S.; Sobczak, M. Analysis of the expression, subcellular and tissue localisation of phosphoglucan, water dikinase (PWD/GWD3) in Solanum tuberosum L.: A bioinformatics approach for the comparative analysis of two alpha-glucan, water dikinases (GWDs) from Solanum tuberosum L. (2013), Acta Physiol. Plant., 35, 483-500.
[Glaring 2011] Glaring, M.A.; Baumann, M.J.; Abou Hachem, M.; Nakai, H.; Nakai, N.; Santelia, D.; Sigurskjold, B.W.; Zeeman, S.C.; Blennow, A.; Svensson, B. Starch-binding domains in the CBM45 family - low-affinity domains from glucan, water dikinase and alpha-amylase involved in plastidial starch metabolism (2011), FEBS J., 278, 1175-1185.
[Hejazi 2012] Hejazi, M.; Steup, M.; Fettke, J. The plastidial glucan, water dikinase (GWD) catalyses multiple phosphotransfer reactions (2012), FEBS J., 279, 1953-1966.
[Ral 2012] Ral, J.P.; Bowerman, A.F.; Li, Z.; Sirault, X.; Furbank, R.; Pritchard, J.R.; Bloemsma, M.; Cavanagh, C.R.; Howitt, C.A.; Morell, M.K. Down-regulation of glucan, water-dikinase activity in wheat endosperm increases vegetative biomass and yield (2012), Plant Biotechnol. J., 10, 871-882.
[Mahlow 2016] Mahlow, S.; Orzechowski, S.; Fettke, J. Starch phosphorylation: insights and perspectives (2016), Cell. Mol. Life Sci., 73, 2753-2764.
[Carpenter 2015] Carpenter, M.A.; Joyce, N.I.; Genet, R.A.; Cooper, R.D.; Murray, S.R.; Noble, A.D.; Butler, R.C.; Timmerman-Vaughan, G.M. Starch phosphorylation in potato tubers is influenced by allelic variation in the genes encoding glucan water dikinase, starch branching enzymes I and II, and starch synthase III (2015), Front. Plant Sci., 6, 143.
[Bansal 2013] Bansal, A.; Das, N. Molecular cloning and sequence comparison of a cDNA encoding alpha-glucan, water dikinase (GWD) from potato (Solanum tuberosum L.), and analysis of gene expression (2013), J. Plant Biochem. Biotechnol., 22, 441-452.
[Bowerman 2016] Bowerman, A.F.; Newberry, M.; Dielen, A.S.; Whan, A.; Larroque, O.; Pritchard, J.; Gubler, F.; Howitt, C.A.; Pogson, B.J.; Morell, M.K.; Ral, J.P. Suppression of glucan, water dikinase in the endosperm alters wheat grain properties, germination and coleoptile growth (2016), Plant Biotechnol. J., 14, 398-408.
[Malinova 2018] Malinova, I.; Mahto, H.; Brandt, F.; Al-Rawi, S.; Qasim, H.; Brust, H.; Hejazi, M.; Fettke, J. EARLY STARVATION1 specifically affects the phosphorylation action of starch-related dikinases (2018), Plant J., 95, 126-137 .
[Adegbaju 2020] Adegbaju, M.S.; Morenikeji, O.B.; Borrego, E.J.; Hudson, A.O.; Thomas, B.N. Differential evolution of alpha-glucan water dikinase (GWD) in plants (2020), Plants (Basel), 9, 1101 .